Drug: Bamocaftor potassium (USAN)
KEGG drug D11536

Properties
- Formula: C28H31F3N5O4S. K
- Exact mass: 629.1686
- Mol weight: 629.74

Efficacy
- CFTR modulator

Targets
- CFTR (ABCC7)

Pathways of the targets
- ABC transporters (hsa02010)

Classification
- Target-based classification of drugs > Transporters > ABC transporters > ABCC subfamily > CFTR (ABCC7)

Comment
- Treatment of cystic fibrosis
- Chemical structure group: DG03043

Cross-references
- CAS: 2204245-47-4
- PubChem: 384585512
